Kinetic measurements of one enzymatic reaction
Homo sapiens: beta-carotene 15,15'-monooxygenase (EC 1.13.11.63), BCO1 (Q9HAY6). Source: Biochemical properties of purified recombinant human beta-carotene 15,15'-monooxygenase (PMID 11960992).
  forward direction; rate law Michaelis-Menten; recombinant; pH 8, 37 °C; concentration(unknown compound) 0.0025 mg/ml, kcat/Km(beta-Cryptoxanthin) 31.67 M^-1 s^-1, Km(beta-Cryptoxanthin) 3e-05 ± 3.8e-06 M, kcat 0.00095 s^-1, concentration(beta-Cryptoxanthin) 2.5e-06 to 0.000256 M, Vmax 1.5e-08 ± 3.333e-09 mol s^-1 g^-1

Reaction: O2 + beta-Cryptoxanthin <-> all-trans-Retinal + 3-Hydroxyretinal (SABIO-RK)